MET14 (SGD:S000001484)
Organism: Saccharomyces cerevisiae S288C
Type: Gene Ontology causal activity model

Annotated activities:
- MET14 has adenylylsulfate kinase activity [PMID 197388]
- MET14 acts in sulfate assimilation [PMID 197388]
- MET14 acts in sulfur amino acid metabolic process [PMID 1101032]
Other statements:
- MET14 (located in cytoplasm) [PMID 14562095]